Organism: Homo sapiens

Regulation collected from pathway and interaction resources:
1. ATM (Serine-protein kinase ATM) acts on [this gene product] [SPIKE; PMID 17525332]
2. Signalling regulators without a cited paper, each acts on [this gene product]: ATR [HPRD, PhosphoSite, iPTMnet]
3. Phosphorylation at Ser74 by ATR [HPRD, PhosphoSite]
4. Binding partners, no direction known: PCNA [HINT, HPRD; PMID 38669181, 12171929, 12766176]; RFC4 [HINT, HPRD; PMID 12930902, 33961781, 38669181, 11486023]

Intercellular roles and location: intracellular

Target: CHTF18
Identifier: Q8WVB6
Protein name: Chromosome transmission fidelity protein 18 homolog